# ubiquinol oxidase (non-electrogenic)
EC 1.10.3.11
Class: Oxidoreductases > Acting on diphenols and related substances as donors > With oxygen as acceptor
Systematic name: ubiquinol:oxygen oxidoreductase (non-electrogenic)
Also called: plant alternative oxidase; cyanide-insensitive oxidase; AOX (gene name); ubiquinol oxidase; ubiquinol:O2 oxidoreductase (non-electrogenic)

Reaction:
- 2 ubiquinol + O2 = 2 ubiquinone + 2 H2O

Reactions in KEGG:
- 2 Ubiquinol + Oxygen <=> 2 Ubiquinone + 2 H2O (R09504)

Substrates:
- ubiquinol; O2

Products:
- ubiquinone; H2O

Comment:
- The enzyme, described from the mitochondria of plants and some fungi and protists, is an alternative terminal oxidase that is not sensitive to cyanide inhibition and does not generate a proton motive force. Unlike the electrogenic terminal oxidases that contain hemes (cf. EC 1.10.3.10 and EC 1.10.3.14), this enzyme contains a dinuclear non-heme iron complex. The function of this oxidase is believed to be dissipating excess reducing power, minimizing oxidative stress, and optimizing photosynthesis in response to changing conditions.

Orthologs:
- ubiquinol oxidase (AOX1, AOX2, K17893): Arabidopsis AOX1D, AOX1B, AOX1A, AOX1C, IM, AOX2

History:
- EC 1.10.3.11 created 2011, modified 2014

References:
- Bendall DS and Bonner WD. Cyanide-insensitive Respiration in Plant Mitochondria. Plant Physiol 47:236-45 (1971) PMID:16657603
- Siedow JN et al. The active site of the cyanide-resistant oxidase from plant mitochondria contains a binuclear iron center. FEBS Lett 362:10-4 (1995) PMID:7698344
- Berthold DA et al. New insight into the structure and function of the alternative oxidase. Biochim Biophys Acta 1460:241-54 (2000) PMID:11106766
- Williams BA et al. A broad distribution of the alternative oxidase in microsporidian parasites. PLoS Pathog 6:e1000761 (2010) PMID:20169184
- Gandin A et al. The absence of alternative oxidase AOX1A results in altered response of photosynthetic carbon assimilation to increasing CO(2) in Arabidopsis thaliana. Plant Cell Physiol 53:1627-37 (2012) PMID:22848123
